# AFG2B
Organism: Homo sapiens

Complexes listed under this subunit:
- B4DRQ5 x2, AFG2A x4, AFG2B x2, CINP x2 [PDB; PDB:9lgo]
- SPATA5-SPATA5L1 ATPase complex: AFG2A x4, AFG2B x2, CINP x2, AIRIM x2 [ComplexPortal, PDB, hu.MAP2, hu.MAP3; PMID 14755292, 35354024, 38554706, 26299366; PDB:8rhn, PDB:8CIH, PDB:8RHN]